Proposed biosynthetic pathway for thaxtomin A
PMC5534343
